A KEGG ortholog group

Functional classification:
* KEGG Orthology (KO) > Brite Hierarchies > Protein families: genetic information processing > Transcription factors
* KEGG Orthology (KO) > Brite Hierarchies > Protein families: genetic information processing > Membrane trafficking
* Transcription factors > Eukaryotic type > Basic helix-loop-helix/leucine zipper (bHLH-ZIP) > Ubiquitous bHLH-ZIP factors
* Membrane trafficking > Endoplasmic reticulum (ER) - Golgi transport > Others > Others

The ortholog described above: sterol regulatory element-binding transcription factor 2
KEGG ortholog K09107
Symbol: SREBP2, SREBF2

Genes in model organisms:
* Homo sapiens (human): SREBF2
* Mus musculus (house mouse): Srebf2
* Rattus norvegicus (rat): Srebf2
* Danio rerio (zebrafish): srebf2

References:
* Hua X et al. SREBP-2, a second basic-helix-loop-helix-leucine zipper protein that stimulates transcription by binding to a sterol regulatory element. Proc Natl Acad Sci U S A 90:11603-7 (1993) PMID:7903453
